(R)-malate(in) + 2 H(+)(in) = (R)-malate(out) + 2 H(+)(out)
Rhea reaction RHEA:28715

Left side:
- (R)-malate [(R)-malate(2−)] (inside): CHEBI:15588; formula C4H4O5, charge -2; SMILES O=C([O-])C[C@@H](O)C(=O)[O-]
- 2 x H(+) [hydron] (inside): CHEBI:15378; formula H, charge 1; SMILES [H+]
Right side:
- (R)-malate [(R)-malate(2−)] (outside): CHEBI:15588; formula C4H4O5, charge -2; SMILES O=C([O-])C[C@@H](O)C(=O)[O-]
- 2 x H(+) [hydron] (outside): CHEBI:15378; formula H, charge 1; SMILES [H+]
Reaction SMILES (left to right): O=C([O-])C[C@@H](O)C(=O)[O-].[H+].[H+]>>O=C([O-])C[C@@H](O)C(=O)[O-].[H+].[H+]
Status: approved, transport across a membrane, chemically balanced.
Gene Ontology function: GO:0015366 malate:proton symporter activity
Cross-references: EcoCyc TRANS-RXN0-451; MetaCyc TRANS-RXN0-451
